Glycan: IV2Fuc-Lc4Cer
KEGG glycan G00044
Also called: IV2-a-Fuc-Lc4Cer; Type IH glycolipid; (Gal)2 (Glc)1 (GlcNAc)1 (LFuc)1 (Cer)1

## Properties
* Mass: 835.8 (Cer)
* Composition: (Gal)2 (Glc)1 (GlcNAc)1 (LFuc)1 (Cer)1

## Pathways
* Glycosphingolipid biosynthesis - lacto and neolacto series (map00601)
* Metabolic pathways (map01100)

## Networks
* Blood group carbohydrate antigen biosynthesis (nt06035)

## Classification
* Lipids > SP  Sphingolipids > SP05 Neutral glycosphingolipids > SP0504 Galbeta1-3GlcNAcbeta1-3Galbeta1-4Glc- (Lacto series)
* Blood groups and carbohydrate antigens [br08110.html] > ABO blood group
* Glycan epitopes [br08111.html]

## Comment
* Same as: C06131

## References
* Larson G et al. Degradation of human intestinal glycosphingolipids by extracellular glycosidases from mucin-degrading bacteria of the human fecal flora. J Biol Chem 263:10790-8 (1988) PMID:3392043
* Henry S et al. Structural and immunochemical identification of Le(a), Le(b), H type 1, and related glycolipids in small intestinal mucosa of a group O Le(a-b-) nonsecretor. Glycoconj J 14:209-23 (1997) PMID:9111138
